4-(5-benzo(1,3)dioxol-5-yl-4-pyridin-2-yl-1H-imidazol-2-yl)benzamide (part 69 of 119)
Homo sapiens, Comparative Toxicogenomics Database, MeSH C459179

- [NOG protein co-treated with Phenylmercuric Acetate co-treated with dorsomorphin co-treated with 4-(5-benzo(1,3)dioxol-5-yl-4-pyridin-2-yl-1H-imidazol-2-yl)benzamide] results in decreased expression of MYO3B mRNA (PMID 27188386)
- [NOG protein co-treated with trichostatin A co-treated with dorsomorphin co-treated with 4-(5-benzo(1,3)dioxol-5-yl-4-pyridin-2-yl-1H-imidazol-2-yl)benzamide] results in decreased expression of MYO3B mRNA (PMID 27188386)
- [NOG protein co-treated with Valproic Acid co-treated with dorsomorphin co-treated with 4-(5-benzo(1,3)dioxol-5-yl-4-pyridin-2-yl-1H-imidazol-2-yl)benzamide] results in decreased expression of MYO3B mRNA (PMID 27188386)
- [NOG protein co-treated with Vorinostat co-treated with dorsomorphin co-treated with 4-(5-benzo(1,3)dioxol-5-yl-4-pyridin-2-yl-1H-imidazol-2-yl)benzamide] results in increased expression of MYO3B mRNA (PMID 27188386)
- [NOG protein co-treated with Valproic Acid co-treated with dorsomorphin co-treated with 4-(5-benzo(1,3)dioxol-5-yl-4-pyridin-2-yl-1H-imidazol-2-yl)benzamide] results in increased expression of MYO5A mRNA (PMID 27188386)
- [NOG protein co-treated with Panobinostat co-treated with dorsomorphin co-treated with 4-(5-benzo(1,3)dioxol-5-yl-4-pyridin-2-yl-1H-imidazol-2-yl)benzamide] results in increased expression of MYO5B mRNA (PMID 27188386)
- [NOG protein co-treated with Valproic Acid co-treated with dorsomorphin co-treated with 4-(5-benzo(1,3)dioxol-5-yl-4-pyridin-2-yl-1H-imidazol-2-yl)benzamide] results in increased expression of MYO5B mRNA (PMID 27188386)
- [NOG protein co-treated with Phenylmercuric Acetate co-treated with dorsomorphin co-treated with 4-(5-benzo(1,3)dioxol-5-yl-4-pyridin-2-yl-1H-imidazol-2-yl)benzamide] results in increased expression of MYO5C mRNA (PMID 27188386)
- [NOG protein co-treated with Valproic Acid co-treated with dorsomorphin co-treated with 4-(5-benzo(1,3)dioxol-5-yl-4-pyridin-2-yl-1H-imidazol-2-yl)benzamide] results in increased expression of MYO5C mRNA (PMID 27188386)
- [NOG protein co-treated with Valproic Acid co-treated with dorsomorphin co-treated with 4-(5-benzo(1,3)dioxol-5-yl-4-pyridin-2-yl-1H-imidazol-2-yl)benzamide] results in increased expression of MYO7A mRNA (PMID 27188386)
- [NOG protein co-treated with Panobinostat co-treated with dorsomorphin co-treated with 4-(5-benzo(1,3)dioxol-5-yl-4-pyridin-2-yl-1H-imidazol-2-yl)benzamide] results in increased expression of MYOCD mRNA (PMID 27188386)
- [NOG protein co-treated with Phenylmercuric Acetate co-treated with dorsomorphin co-treated with 4-(5-benzo(1,3)dioxol-5-yl-4-pyridin-2-yl-1H-imidazol-2-yl)benzamide] results in increased expression of MYOCD mRNA (PMID 27188386)
- [NOG protein co-treated with Valproic Acid co-treated with dorsomorphin co-treated with 4-(5-benzo(1,3)dioxol-5-yl-4-pyridin-2-yl-1H-imidazol-2-yl)benzamide] results in increased expression of MYOCD mRNA (PMID 27188386)
- [NOG protein co-treated with entinostat co-treated with dorsomorphin co-treated with 4-(5-benzo(1,3)dioxol-5-yl-4-pyridin-2-yl-1H-imidazol-2-yl)benzamide] results in increased expression of MYOF mRNA (PMID 27188386)
- [NOG protein co-treated with mercuric bromide co-treated with dorsomorphin co-treated with 4-(5-benzo(1,3)dioxol-5-yl-4-pyridin-2-yl-1H-imidazol-2-yl)benzamide] results in increased expression of MYOF mRNA (PMID 27188386)
- [NOG protein co-treated with Panobinostat co-treated with dorsomorphin co-treated with 4-(5-benzo(1,3)dioxol-5-yl-4-pyridin-2-yl-1H-imidazol-2-yl)benzamide] results in increased expression of MYOF mRNA (PMID 27188386)
- [NOG protein co-treated with Phenylmercuric Acetate co-treated with dorsomorphin co-treated with 4-(5-benzo(1,3)dioxol-5-yl-4-pyridin-2-yl-1H-imidazol-2-yl)benzamide] results in increased expression of MYOF mRNA (PMID 27188386)
- [NOG protein co-treated with trichostatin A co-treated with dorsomorphin co-treated with 4-(5-benzo(1,3)dioxol-5-yl-4-pyridin-2-yl-1H-imidazol-2-yl)benzamide] results in increased expression of MYOF mRNA (PMID 27188386)
- [NOG protein co-treated with Valproic Acid co-treated with dorsomorphin co-treated with 4-(5-benzo(1,3)dioxol-5-yl-4-pyridin-2-yl-1H-imidazol-2-yl)benzamide] results in increased expression of MYOF mRNA (PMID 27188386)
- [NOG protein co-treated with Phenylmercuric Acetate co-treated with dorsomorphin co-treated with 4-(5-benzo(1,3)dioxol-5-yl-4-pyridin-2-yl-1H-imidazol-2-yl)benzamide] results in decreased expression of MYOZ1 mRNA (PMID 27188386)
- [NOG protein co-treated with Valproic Acid co-treated with dorsomorphin co-treated with 4-(5-benzo(1,3)dioxol-5-yl-4-pyridin-2-yl-1H-imidazol-2-yl)benzamide] results in decreased expression of MYOZ1 mRNA (PMID 27188386)
- [NOG protein co-treated with entinostat co-treated with dorsomorphin co-treated with 4-(5-benzo(1,3)dioxol-5-yl-4-pyridin-2-yl-1H-imidazol-2-yl)benzamide] results in increased expression of MYOZ3 mRNA (PMID 27188386)
- [NOG protein co-treated with Phenylmercuric Acetate co-treated with dorsomorphin co-treated with 4-(5-benzo(1,3)dioxol-5-yl-4-pyridin-2-yl-1H-imidazol-2-yl)benzamide] results in increased expression of MYRFL mRNA (PMID 27188386)
- [NOG protein co-treated with Phenylmercuric Acetate co-treated with dorsomorphin co-treated with 4-(5-benzo(1,3)dioxol-5-yl-4-pyridin-2-yl-1H-imidazol-2-yl)benzamide] results in decreased expression of MYT1 mRNA (PMID 27188386)
- [NOG protein co-treated with Valproic Acid co-treated with dorsomorphin co-treated with 4-(5-benzo(1,3)dioxol-5-yl-4-pyridin-2-yl-1H-imidazol-2-yl)benzamide] results in decreased expression of MZF1 mRNA (PMID 27188386)
- [NOG protein co-treated with trichostatin A co-treated with dorsomorphin co-treated with 4-(5-benzo(1,3)dioxol-5-yl-4-pyridin-2-yl-1H-imidazol-2-yl)benzamide] results in decreased expression of N4BP1 mRNA (PMID 27188386)
- [NOG protein co-treated with Valproic Acid co-treated with dorsomorphin co-treated with 4-(5-benzo(1,3)dioxol-5-yl-4-pyridin-2-yl-1H-imidazol-2-yl)benzamide] results in decreased expression of N4BP1 mRNA (PMID 27188386)
- [NOG protein co-treated with entinostat co-treated with dorsomorphin co-treated with 4-(5-benzo(1,3)dioxol-5-yl-4-pyridin-2-yl-1H-imidazol-2-yl)benzamide] results in increased expression of N4BP2L1 mRNA (PMID 27188386)
- [NOG protein co-treated with Valproic Acid co-treated with dorsomorphin co-treated with 4-(5-benzo(1,3)dioxol-5-yl-4-pyridin-2-yl-1H-imidazol-2-yl)benzamide] results in increased expression of N4BP2L1 mRNA (PMID 27188386)
- [NOG protein co-treated with mercuric bromide co-treated with dorsomorphin co-treated with 4-(5-benzo(1,3)dioxol-5-yl-4-pyridin-2-yl-1H-imidazol-2-yl)benzamide] results in increased expression of N4BP2L2 mRNA (PMID 27188386)
- [NOG protein co-treated with p-Chloromercuribenzoic Acid co-treated with dorsomorphin co-treated with 4-(5-benzo(1,3)dioxol-5-yl-4-pyridin-2-yl-1H-imidazol-2-yl)benzamide] results in increased expression of N4BP2L2 mRNA (PMID 27188386)
- [NOG protein co-treated with Phenylmercuric Acetate co-treated with dorsomorphin co-treated with 4-(5-benzo(1,3)dioxol-5-yl-4-pyridin-2-yl-1H-imidazol-2-yl)benzamide] results in increased expression of N4BP2L2 mRNA (PMID 27188386)
- [NOG protein co-treated with Valproic Acid co-treated with dorsomorphin co-treated with 4-(5-benzo(1,3)dioxol-5-yl-4-pyridin-2-yl-1H-imidazol-2-yl)benzamide] results in increased expression of N4BP2L2 mRNA (PMID 27188386)
- [NOG protein co-treated with entinostat co-treated with dorsomorphin co-treated with 4-(5-benzo(1,3)dioxol-5-yl-4-pyridin-2-yl-1H-imidazol-2-yl)benzamide] results in increased expression of N4BP3 mRNA (PMID 27188386)
- [NOG protein co-treated with Valproic Acid co-treated with dorsomorphin co-treated with 4-(5-benzo(1,3)dioxol-5-yl-4-pyridin-2-yl-1H-imidazol-2-yl)benzamide] results in decreased expression of N4BP3 mRNA (PMID 27188386)
- [NOG protein co-treated with trichostatin A co-treated with dorsomorphin co-treated with 4-(5-benzo(1,3)dioxol-5-yl-4-pyridin-2-yl-1H-imidazol-2-yl)benzamide] results in decreased expression of NAA16 mRNA (PMID 27188386)
- [NOG protein co-treated with Phenylmercuric Acetate co-treated with dorsomorphin co-treated with 4-(5-benzo(1,3)dioxol-5-yl-4-pyridin-2-yl-1H-imidazol-2-yl)benzamide] results in decreased expression of NAA80 mRNA (PMID 27188386)
- [NOG protein co-treated with Valproic Acid co-treated with dorsomorphin co-treated with 4-(5-benzo(1,3)dioxol-5-yl-4-pyridin-2-yl-1H-imidazol-2-yl)benzamide] results in increased expression of NAAA mRNA (PMID 27188386)
- [NOG protein co-treated with entinostat co-treated with dorsomorphin co-treated with 4-(5-benzo(1,3)dioxol-5-yl-4-pyridin-2-yl-1H-imidazol-2-yl)benzamide] results in decreased expression of NAALAD2 mRNA (PMID 27188386)
- [NOG protein co-treated with Mercuric Chloride co-treated with dorsomorphin co-treated with 4-(5-benzo(1,3)dioxol-5-yl-4-pyridin-2-yl-1H-imidazol-2-yl)benzamide] results in increased expression of NAALAD2 mRNA (PMID 27188386)
- [NOG protein co-treated with trichostatin A co-treated with dorsomorphin co-treated with 4-(5-benzo(1,3)dioxol-5-yl-4-pyridin-2-yl-1H-imidazol-2-yl)benzamide] results in decreased expression of NAALAD2 mRNA (PMID 27188386)
- [NOG protein co-treated with Valproic Acid co-treated with dorsomorphin co-treated with 4-(5-benzo(1,3)dioxol-5-yl-4-pyridin-2-yl-1H-imidazol-2-yl)benzamide] results in decreased expression of NAALAD2 mRNA (PMID 27188386)
- [NOG protein co-treated with entinostat co-treated with dorsomorphin co-treated with 4-(5-benzo(1,3)dioxol-5-yl-4-pyridin-2-yl-1H-imidazol-2-yl)benzamide] results in decreased expression of NAB1 mRNA (PMID 27188386)
- [NOG protein co-treated with mercuric bromide co-treated with dorsomorphin co-treated with 4-(5-benzo(1,3)dioxol-5-yl-4-pyridin-2-yl-1H-imidazol-2-yl)benzamide] results in increased expression of NABP1 mRNA (PMID 27188386)
- [NOG protein co-treated with Panobinostat co-treated with dorsomorphin co-treated with 4-(5-benzo(1,3)dioxol-5-yl-4-pyridin-2-yl-1H-imidazol-2-yl)benzamide] results in increased expression of NABP1 mRNA (PMID 27188386)
- [NOG protein co-treated with p-Chloromercuribenzoic Acid co-treated with dorsomorphin co-treated with 4-(5-benzo(1,3)dioxol-5-yl-4-pyridin-2-yl-1H-imidazol-2-yl)benzamide] results in increased expression of NABP1 mRNA (PMID 27188386)
- [NOG protein co-treated with Phenylmercuric Acetate co-treated with dorsomorphin co-treated with 4-(5-benzo(1,3)dioxol-5-yl-4-pyridin-2-yl-1H-imidazol-2-yl)benzamide] results in increased expression of NABP1 mRNA (PMID 27188386)
- [NOG protein co-treated with trichostatin A co-treated with dorsomorphin co-treated with 4-(5-benzo(1,3)dioxol-5-yl-4-pyridin-2-yl-1H-imidazol-2-yl)benzamide] results in increased expression of NABP1 mRNA (PMID 27188386)
- [NOG protein co-treated with Valproic Acid co-treated with dorsomorphin co-treated with 4-(5-benzo(1,3)dioxol-5-yl-4-pyridin-2-yl-1H-imidazol-2-yl)benzamide] results in increased expression of NABP1 mRNA (PMID 27188386)
- [NOG protein co-treated with Vorinostat co-treated with dorsomorphin co-treated with 4-(5-benzo(1,3)dioxol-5-yl-4-pyridin-2-yl-1H-imidazol-2-yl)benzamide] results in increased expression of NABP1 mRNA (PMID 27188386)
- [NOG protein co-treated with entinostat co-treated with dorsomorphin co-treated with 4-(5-benzo(1,3)dioxol-5-yl-4-pyridin-2-yl-1H-imidazol-2-yl)benzamide] results in increased expression of NACC2 mRNA (PMID 27188386)
- [NOG protein co-treated with methylmercuric chloride co-treated with dorsomorphin co-treated with 4-(5-benzo(1,3)dioxol-5-yl-4-pyridin-2-yl-1H-imidazol-2-yl)benzamide] results in increased expression of NACC2 mRNA (PMID 27188386)
- [NOG protein co-treated with entinostat co-treated with dorsomorphin co-treated with 4-(5-benzo(1,3)dioxol-5-yl-4-pyridin-2-yl-1H-imidazol-2-yl)benzamide] results in decreased expression of NADK2 mRNA (PMID 27188386)
- [NOG protein co-treated with p-Chloromercuribenzoic Acid co-treated with dorsomorphin co-treated with 4-(5-benzo(1,3)dioxol-5-yl-4-pyridin-2-yl-1H-imidazol-2-yl)benzamide] results in decreased expression of NADK2 mRNA (PMID 27188386)
- [NOG protein co-treated with trichostatin A co-treated with dorsomorphin co-treated with 4-(5-benzo(1,3)dioxol-5-yl-4-pyridin-2-yl-1H-imidazol-2-yl)benzamide] results in decreased expression of NADK2 mRNA (PMID 27188386)
- [NOG protein co-treated with Valproic Acid co-treated with dorsomorphin co-treated with 4-(5-benzo(1,3)dioxol-5-yl-4-pyridin-2-yl-1H-imidazol-2-yl)benzamide] results in decreased expression of NADK2 mRNA (PMID 27188386)
- [NOG protein co-treated with Phenylmercuric Acetate co-treated with dorsomorphin co-treated with 4-(5-benzo(1,3)dioxol-5-yl-4-pyridin-2-yl-1H-imidazol-2-yl)benzamide] results in increased expression of NADSYN1 mRNA (PMID 27188386)
- [NOG protein co-treated with Phenylmercuric Acetate co-treated with dorsomorphin co-treated with 4-(5-benzo(1,3)dioxol-5-yl-4-pyridin-2-yl-1H-imidazol-2-yl)benzamide] results in increased expression of NAGK mRNA (PMID 27188386)
- [NOG protein co-treated with Valproic Acid co-treated with dorsomorphin co-treated with 4-(5-benzo(1,3)dioxol-5-yl-4-pyridin-2-yl-1H-imidazol-2-yl)benzamide] results in increased expression of NAGK mRNA (PMID 27188386)
- [NOG protein co-treated with entinostat co-treated with dorsomorphin co-treated with 4-(5-benzo(1,3)dioxol-5-yl-4-pyridin-2-yl-1H-imidazol-2-yl)benzamide] results in increased expression of NAGLU mRNA (PMID 27188386)
- [NOG protein co-treated with entinostat co-treated with dorsomorphin co-treated with 4-(5-benzo(1,3)dioxol-5-yl-4-pyridin-2-yl-1H-imidazol-2-yl)benzamide] results in decreased expression of NAIP mRNA (PMID 27188386)
- [NOG protein co-treated with entinostat co-treated with dorsomorphin co-treated with 4-(5-benzo(1,3)dioxol-5-yl-4-pyridin-2-yl-1H-imidazol-2-yl)benzamide] results in decreased expression of NALF1 mRNA (PMID 27188386)
- [NOG protein co-treated with Panobinostat co-treated with dorsomorphin co-treated with 4-(5-benzo(1,3)dioxol-5-yl-4-pyridin-2-yl-1H-imidazol-2-yl)benzamide] results in decreased expression of NALF1 mRNA (PMID 27188386)
- [NOG protein co-treated with p-Chloromercuribenzoic Acid co-treated with dorsomorphin co-treated with 4-(5-benzo(1,3)dioxol-5-yl-4-pyridin-2-yl-1H-imidazol-2-yl)benzamide] results in decreased expression of NALF1 mRNA (PMID 27188386)
- [NOG protein co-treated with Phenylmercuric Acetate co-treated with dorsomorphin co-treated with 4-(5-benzo(1,3)dioxol-5-yl-4-pyridin-2-yl-1H-imidazol-2-yl)benzamide] results in decreased expression of NALF1 mRNA (PMID 27188386)
- [NOG protein co-treated with trichostatin A co-treated with dorsomorphin co-treated with 4-(5-benzo(1,3)dioxol-5-yl-4-pyridin-2-yl-1H-imidazol-2-yl)benzamide] results in decreased expression of NALF1 mRNA (PMID 27188386)
- [NOG protein co-treated with Phenylmercuric Acetate co-treated with dorsomorphin co-treated with 4-(5-benzo(1,3)dioxol-5-yl-4-pyridin-2-yl-1H-imidazol-2-yl)benzamide] results in decreased expression of NALF2 mRNA (PMID 27188386)
- [4-(5-benzo(1,3)dioxol-5-yl-4-pyridin-2-yl-1H-imidazol-2-yl)benzamide co-treated with LDN 193189] results in decreased expression of NANOG mRNA (PMID 32949729)
- decamethrin inhibits the reaction [[4-(5-benzo(1,3)dioxol-5-yl-4-pyridin-2-yl-1H-imidazol-2-yl)benzamide co-treated with LDN 193189] results in decreased expression of NANOG mRNA] (PMID 32949729)
- Dieldrin inhibits the reaction [[4-(5-benzo(1,3)dioxol-5-yl-4-pyridin-2-yl-1H-imidazol-2-yl)benzamide co-treated with LDN 193189] results in decreased expression of NANOG mRNA] (PMID 32949729)
- Heptachlor inhibits the reaction [[4-(5-benzo(1,3)dioxol-5-yl-4-pyridin-2-yl-1H-imidazol-2-yl)benzamide co-treated with LDN 193189] results in decreased expression of NANOG mRNA] (PMID 32949729)
- Hexachlorophene inhibits the reaction [[4-(5-benzo(1,3)dioxol-5-yl-4-pyridin-2-yl-1H-imidazol-2-yl)benzamide co-treated with LDN 193189] results in decreased expression of NANOG mRNA] (PMID 32949729)
- [NOG protein co-treated with belinostat co-treated with dorsomorphin co-treated with 4-(5-benzo(1,3)dioxol-5-yl-4-pyridin-2-yl-1H-imidazol-2-yl)benzamide] results in increased expression of NANOG mRNA (PMID 27188386)
- [NOG protein co-treated with entinostat co-treated with dorsomorphin co-treated with 4-(5-benzo(1,3)dioxol-5-yl-4-pyridin-2-yl-1H-imidazol-2-yl)benzamide] results in increased expression of NANOG mRNA (PMID 27188386)
- [NOG protein co-treated with Panobinostat co-treated with dorsomorphin co-treated with 4-(5-benzo(1,3)dioxol-5-yl-4-pyridin-2-yl-1H-imidazol-2-yl)benzamide] results in increased expression of NANOG mRNA (PMID 27188386)
- [NOG protein co-treated with trichostatin A co-treated with dorsomorphin co-treated with 4-(5-benzo(1,3)dioxol-5-yl-4-pyridin-2-yl-1H-imidazol-2-yl)benzamide] results in increased expression of NANOG mRNA (PMID 27188386)
- [NOG protein co-treated with Valproic Acid co-treated with dorsomorphin co-treated with 4-(5-benzo(1,3)dioxol-5-yl-4-pyridin-2-yl-1H-imidazol-2-yl)benzamide] results in increased expression of NANOG mRNA (PMID 27188386)
- [NOG protein co-treated with Vorinostat co-treated with dorsomorphin co-treated with 4-(5-benzo(1,3)dioxol-5-yl-4-pyridin-2-yl-1H-imidazol-2-yl)benzamide] results in increased expression of NANOG mRNA (PMID 27188386)
- Permethrin promotes the reaction [[4-(5-benzo(1,3)dioxol-5-yl-4-pyridin-2-yl-1H-imidazol-2-yl)benzamide co-treated with LDN 193189] results in decreased expression of NANOG mRNA] (PMID 32949729)
- Rotenone inhibits the reaction [[4-(5-benzo(1,3)dioxol-5-yl-4-pyridin-2-yl-1H-imidazol-2-yl)benzamide co-treated with LDN 193189] results in decreased expression of NANOG mRNA] (PMID 32949729)
- Valproic Acid inhibits the reaction [[4-(5-benzo(1,3)dioxol-5-yl-4-pyridin-2-yl-1H-imidazol-2-yl)benzamide co-treated with LDN 193189] results in decreased expression of NANOG mRNA] (PMID 32949729)
- [NOG protein co-treated with Panobinostat co-treated with dorsomorphin co-treated with 4-(5-benzo(1,3)dioxol-5-yl-4-pyridin-2-yl-1H-imidazol-2-yl)benzamide] results in decreased expression of NANOS1 mRNA (PMID 27188386)
- [NOG protein co-treated with trichostatin A co-treated with dorsomorphin co-treated with 4-(5-benzo(1,3)dioxol-5-yl-4-pyridin-2-yl-1H-imidazol-2-yl)benzamide] results in decreased expression of NANOS1 mRNA (PMID 27188386)
- [NOG protein co-treated with Valproic Acid co-treated with dorsomorphin co-treated with 4-(5-benzo(1,3)dioxol-5-yl-4-pyridin-2-yl-1H-imidazol-2-yl)benzamide] results in decreased expression of NANOS1 mRNA (PMID 27188386)
- [NOG protein co-treated with Valproic Acid co-treated with dorsomorphin co-treated with 4-(5-benzo(1,3)dioxol-5-yl-4-pyridin-2-yl-1H-imidazol-2-yl)benzamide] results in increased expression of NANP mRNA (PMID 27188386)
- [NOG protein co-treated with entinostat co-treated with dorsomorphin co-treated with 4-(5-benzo(1,3)dioxol-5-yl-4-pyridin-2-yl-1H-imidazol-2-yl)benzamide] results in increased expression of NANS mRNA (PMID 27188386)
- [NOG protein co-treated with Panobinostat co-treated with dorsomorphin co-treated with 4-(5-benzo(1,3)dioxol-5-yl-4-pyridin-2-yl-1H-imidazol-2-yl)benzamide] results in increased expression of NANS mRNA (PMID 27188386)
- [NOG protein co-treated with trichostatin A co-treated with dorsomorphin co-treated with 4-(5-benzo(1,3)dioxol-5-yl-4-pyridin-2-yl-1H-imidazol-2-yl)benzamide] results in increased expression of NANS mRNA (PMID 27188386)
- [NOG protein co-treated with Valproic Acid co-treated with dorsomorphin co-treated with 4-(5-benzo(1,3)dioxol-5-yl-4-pyridin-2-yl-1H-imidazol-2-yl)benzamide] results in increased expression of NANS mRNA (PMID 27188386)
- [NOG protein co-treated with Vorinostat co-treated with dorsomorphin co-treated with 4-(5-benzo(1,3)dioxol-5-yl-4-pyridin-2-yl-1H-imidazol-2-yl)benzamide] results in increased expression of NANS mRNA (PMID 27188386)
- [NOG protein co-treated with p-Chloromercuribenzoic Acid co-treated with dorsomorphin co-treated with 4-(5-benzo(1,3)dioxol-5-yl-4-pyridin-2-yl-1H-imidazol-2-yl)benzamide] results in decreased expression of NAP1L5 mRNA (PMID 27188386)
- [NOG protein co-treated with trichostatin A co-treated with dorsomorphin co-treated with 4-(5-benzo(1,3)dioxol-5-yl-4-pyridin-2-yl-1H-imidazol-2-yl)benzamide] results in increased expression of NAP1L5 mRNA (PMID 27188386)
- [NOG protein co-treated with Valproic Acid co-treated with dorsomorphin co-treated with 4-(5-benzo(1,3)dioxol-5-yl-4-pyridin-2-yl-1H-imidazol-2-yl)benzamide] results in increased expression of NAP1L5 mRNA (PMID 27188386)
- [NOG protein co-treated with Vorinostat co-treated with dorsomorphin co-treated with 4-(5-benzo(1,3)dioxol-5-yl-4-pyridin-2-yl-1H-imidazol-2-yl)benzamide] results in increased expression of NAP1L5 mRNA (PMID 27188386)
- [NOG protein co-treated with Valproic Acid co-treated with dorsomorphin co-treated with 4-(5-benzo(1,3)dioxol-5-yl-4-pyridin-2-yl-1H-imidazol-2-yl)benzamide] results in increased expression of NAPG mRNA (PMID 27188386)
- [NOG protein co-treated with Vorinostat co-treated with dorsomorphin co-treated with 4-(5-benzo(1,3)dioxol-5-yl-4-pyridin-2-yl-1H-imidazol-2-yl)benzamide] results in increased expression of NAPG mRNA (PMID 27188386)
- [NOG protein co-treated with Phenylmercuric Acetate co-treated with dorsomorphin co-treated with 4-(5-benzo(1,3)dioxol-5-yl-4-pyridin-2-yl-1H-imidazol-2-yl)benzamide] results in decreased expression of NASP mRNA (PMID 27188386)
- [NOG protein co-treated with p-Chloromercuribenzoic Acid co-treated with dorsomorphin co-treated with 4-(5-benzo(1,3)dioxol-5-yl-4-pyridin-2-yl-1H-imidazol-2-yl)benzamide] results in increased expression of NAT1 mRNA (PMID 27188386)
- [NOG protein co-treated with Phenylmercuric Acetate co-treated with dorsomorphin co-treated with 4-(5-benzo(1,3)dioxol-5-yl-4-pyridin-2-yl-1H-imidazol-2-yl)benzamide] results in increased expression of NAT1 mRNA (PMID 27188386)
- [NOG protein co-treated with Valproic Acid co-treated with dorsomorphin co-treated with 4-(5-benzo(1,3)dioxol-5-yl-4-pyridin-2-yl-1H-imidazol-2-yl)benzamide] results in increased expression of NAT1 mRNA (PMID 27188386)
- [NOG protein co-treated with Phenylmercuric Acetate co-treated with dorsomorphin co-treated with 4-(5-benzo(1,3)dioxol-5-yl-4-pyridin-2-yl-1H-imidazol-2-yl)benzamide] results in decreased expression of NAT8L mRNA (PMID 27188386)
- [NOG protein co-treated with trichostatin A co-treated with dorsomorphin co-treated with 4-(5-benzo(1,3)dioxol-5-yl-4-pyridin-2-yl-1H-imidazol-2-yl)benzamide] results in decreased expression of NAT8L mRNA (PMID 27188386)
- [NOG protein co-treated with Valproic Acid co-treated with dorsomorphin co-treated with 4-(5-benzo(1,3)dioxol-5-yl-4-pyridin-2-yl-1H-imidazol-2-yl)benzamide] results in decreased expression of NAT8L mRNA (PMID 27188386)
- [NOG protein co-treated with p-Chloromercuribenzoic Acid co-treated with dorsomorphin co-treated with 4-(5-benzo(1,3)dioxol-5-yl-4-pyridin-2-yl-1H-imidazol-2-yl)benzamide] results in decreased expression of NATD1 mRNA (PMID 27188386)
- [NOG protein co-treated with entinostat co-treated with dorsomorphin co-treated with 4-(5-benzo(1,3)dioxol-5-yl-4-pyridin-2-yl-1H-imidazol-2-yl)benzamide] results in decreased expression of NAV1 mRNA (PMID 27188386)
- [NOG protein co-treated with mercuric bromide co-treated with dorsomorphin co-treated with 4-(5-benzo(1,3)dioxol-5-yl-4-pyridin-2-yl-1H-imidazol-2-yl)benzamide] results in decreased expression of NAV1 mRNA (PMID 27188386)
- [NOG protein co-treated with methylmercuric chloride co-treated with dorsomorphin co-treated with 4-(5-benzo(1,3)dioxol-5-yl-4-pyridin-2-yl-1H-imidazol-2-yl)benzamide] results in increased expression of NAV1 mRNA (PMID 27188386)
- [NOG protein co-treated with Panobinostat co-treated with dorsomorphin co-treated with 4-(5-benzo(1,3)dioxol-5-yl-4-pyridin-2-yl-1H-imidazol-2-yl)benzamide] results in decreased expression of NAV1 mRNA (PMID 27188386)
- [NOG protein co-treated with Phenylmercuric Acetate co-treated with dorsomorphin co-treated with 4-(5-benzo(1,3)dioxol-5-yl-4-pyridin-2-yl-1H-imidazol-2-yl)benzamide] results in decreased expression of NAV1 mRNA (PMID 27188386)
- [NOG protein co-treated with trichostatin A co-treated with dorsomorphin co-treated with 4-(5-benzo(1,3)dioxol-5-yl-4-pyridin-2-yl-1H-imidazol-2-yl)benzamide] results in decreased expression of NAV1 mRNA (PMID 27188386)
- [NOG protein co-treated with Valproic Acid co-treated with dorsomorphin co-treated with 4-(5-benzo(1,3)dioxol-5-yl-4-pyridin-2-yl-1H-imidazol-2-yl)benzamide] results in decreased expression of NAV1 mRNA (PMID 27188386)
- [NOG protein co-treated with Vorinostat co-treated with dorsomorphin co-treated with 4-(5-benzo(1,3)dioxol-5-yl-4-pyridin-2-yl-1H-imidazol-2-yl)benzamide] results in decreased expression of NAV1 mRNA (PMID 27188386)
- [NOG protein co-treated with Phenylmercuric Acetate co-treated with dorsomorphin co-treated with 4-(5-benzo(1,3)dioxol-5-yl-4-pyridin-2-yl-1H-imidazol-2-yl)benzamide] results in increased expression of NAV2 mRNA (PMID 27188386)
- [NOG protein co-treated with Valproic Acid co-treated with dorsomorphin co-treated with 4-(5-benzo(1,3)dioxol-5-yl-4-pyridin-2-yl-1H-imidazol-2-yl)benzamide] results in increased expression of NAV2 mRNA (PMID 27188386)
- [NOG protein co-treated with Panobinostat co-treated with dorsomorphin co-treated with 4-(5-benzo(1,3)dioxol-5-yl-4-pyridin-2-yl-1H-imidazol-2-yl)benzamide] results in increased expression of NAV3 mRNA (PMID 27188386)
- [NOG protein co-treated with trichostatin A co-treated with dorsomorphin co-treated with 4-(5-benzo(1,3)dioxol-5-yl-4-pyridin-2-yl-1H-imidazol-2-yl)benzamide] results in increased expression of NAV3 mRNA (PMID 27188386)
- [NOG protein co-treated with Valproic Acid co-treated with dorsomorphin co-treated with 4-(5-benzo(1,3)dioxol-5-yl-4-pyridin-2-yl-1H-imidazol-2-yl)benzamide] results in increased expression of NAV3 mRNA (PMID 27188386)
- [NOG protein co-treated with Vorinostat co-treated with dorsomorphin co-treated with 4-(5-benzo(1,3)dioxol-5-yl-4-pyridin-2-yl-1H-imidazol-2-yl)benzamide] results in increased expression of NAV3 mRNA (PMID 27188386)
- [NOG protein co-treated with Phenylmercuric Acetate co-treated with dorsomorphin co-treated with 4-(5-benzo(1,3)dioxol-5-yl-4-pyridin-2-yl-1H-imidazol-2-yl)benzamide] results in decreased expression of NBDY mRNA (PMID 27188386)
- [NOG protein co-treated with Valproic Acid co-treated with dorsomorphin co-treated with 4-(5-benzo(1,3)dioxol-5-yl-4-pyridin-2-yl-1H-imidazol-2-yl)benzamide] results in decreased expression of NBL1 mRNA (PMID 27188386)
- [NOG protein co-treated with methylmercuric chloride co-treated with dorsomorphin co-treated with 4-(5-benzo(1,3)dioxol-5-yl-4-pyridin-2-yl-1H-imidazol-2-yl)benzamide] results in increased expression of NBN mRNA (PMID 27188386)
- [NOG protein co-treated with Phenylmercuric Acetate co-treated with dorsomorphin co-treated with 4-(5-benzo(1,3)dioxol-5-yl-4-pyridin-2-yl-1H-imidazol-2-yl)benzamide] results in decreased expression of NBPF1 mRNA (PMID 27188386)
- [NOG protein co-treated with trichostatin A co-treated with dorsomorphin co-treated with 4-(5-benzo(1,3)dioxol-5-yl-4-pyridin-2-yl-1H-imidazol-2-yl)benzamide] results in decreased expression of NBPF1 mRNA (PMID 27188386)
- [NOG protein co-treated with Valproic Acid co-treated with dorsomorphin co-treated with 4-(5-benzo(1,3)dioxol-5-yl-4-pyridin-2-yl-1H-imidazol-2-yl)benzamide] results in decreased expression of NBPF1 mRNA (PMID 27188386)
- [NOG protein co-treated with entinostat co-treated with dorsomorphin co-treated with 4-(5-benzo(1,3)dioxol-5-yl-4-pyridin-2-yl-1H-imidazol-2-yl)benzamide] results in decreased expression of NBPF10 mRNA (PMID 27188386)
- [NOG protein co-treated with Phenylmercuric Acetate co-treated with dorsomorphin co-treated with 4-(5-benzo(1,3)dioxol-5-yl-4-pyridin-2-yl-1H-imidazol-2-yl)benzamide] results in increased expression of NBPF10 mRNA (PMID 27188386)
- [NOG protein co-treated with trichostatin A co-treated with dorsomorphin co-treated with 4-(5-benzo(1,3)dioxol-5-yl-4-pyridin-2-yl-1H-imidazol-2-yl)benzamide] results in increased expression of NBPF10 mRNA (PMID 27188386)
- [NOG protein co-treated with Valproic Acid co-treated with dorsomorphin co-treated with 4-(5-benzo(1,3)dioxol-5-yl-4-pyridin-2-yl-1H-imidazol-2-yl)benzamide] results in decreased expression of NBR2 mRNA (PMID 27188386)
- [NOG protein co-treated with belinostat co-treated with dorsomorphin co-treated with 4-(5-benzo(1,3)dioxol-5-yl-4-pyridin-2-yl-1H-imidazol-2-yl)benzamide] results in decreased expression of NCALD mRNA (PMID 27188386)
- [NOG protein co-treated with entinostat co-treated with dorsomorphin co-treated with 4-(5-benzo(1,3)dioxol-5-yl-4-pyridin-2-yl-1H-imidazol-2-yl)benzamide] results in decreased expression of NCALD mRNA (PMID 27188386)
- [NOG protein co-treated with mercuric bromide co-treated with dorsomorphin co-treated with 4-(5-benzo(1,3)dioxol-5-yl-4-pyridin-2-yl-1H-imidazol-2-yl)benzamide] results in decreased expression of NCALD mRNA (PMID 27188386)
- [NOG protein co-treated with methylmercuric chloride co-treated with dorsomorphin co-treated with 4-(5-benzo(1,3)dioxol-5-yl-4-pyridin-2-yl-1H-imidazol-2-yl)benzamide] results in decreased expression of NCALD mRNA (PMID 27188386)
- [NOG protein co-treated with Panobinostat co-treated with dorsomorphin co-treated with 4-(5-benzo(1,3)dioxol-5-yl-4-pyridin-2-yl-1H-imidazol-2-yl)benzamide] results in decreased expression of NCALD mRNA (PMID 27188386)
- [NOG protein co-treated with p-Chloromercuribenzoic Acid co-treated with dorsomorphin co-treated with 4-(5-benzo(1,3)dioxol-5-yl-4-pyridin-2-yl-1H-imidazol-2-yl)benzamide] results in decreased expression of NCALD mRNA (PMID 27188386)
